Type: protein
Organism: Homo sapiens

Curated causal relations that act on it:
1. CDC42 (Cell division control protein 42 homolog) up-regulates the activity of [this protein] by binding.
  Evidence (PMID 27871158; Homo sapiens, blood platelet): Cdc42 can induce Arp2/3-mediated filopodia formation through the activation of WASp (Wiskott-Aldrich syndrome proteins) and neuronal N-WASp (Rohatgi et al., 1999). Similarly, Rac1-enhanced lamellipodia formation is related to Arp2/3 activation by the WAVE (WASP-family verprolin-homologous) complex
2. BTK (Tyrosine-protein kinase BTK) up-regulates the activity of [this protein] by phosphorylation at Tyr291 (AETSKLIyDFIEDQG).
  Evidence (PMID 10068673; Homo sapiens, HEK-293 cell; done): These results demonstrate that WASP, under this experimental condition, can be tyrosine-phosphorylated by the kinase activity of Btk and that the direct interaction between WASP and the SH3 domain of Btk is required for this phosphorylation to occur.
3. CSNK2A1 (Casein kinase II subunit alpha) up-regulates [this protein] by phosphorylation at Ser484 (RSRAIHSsDEGEDQA), Ser483 (KRSRAIHsSDEGEDQ).
  Evidence (PMID 12769847; Homo sapiens): Here we identify two phosphorylation sites in the vca domain of wasp at serines 483 and 484. S483 and s484 are substrates for casein kinase 2 in vitro and in vivo. Phosphorylation of these residues increases the affinity of the vca domain for the arp2/3 complex 7-fold and is required for efficient in vitro actin polymerization by the full-length wasp molecule.
4. CSNK2A2 (Casein kinase II subunit alpha') up-regulates the activity of [this protein] by phosphorylation at Ser484 (RSRAIHSsDEGEDQA), Ser483 (KRSRAIHsSDEGEDQ).
  Evidence (PMID 12769847; Homo sapiens, U-937 cell): We identify two phosphorylation sites in the VCA domain of WASP at serines 483 and 484. S483 and S484 are substrates for casein kinase 2 in vitro and in vivo. Phosphorylation of these residues increases the affinity of the VCA domain for the Arp2/3 complex 7-fold and is required for efficient in vitro actin polymerization by the full-length WASP molecule.
5. FYN (Tyrosine-protein kinase Fyn) up-regulates the activity of [this protein] by phosphorylation at Tyr291 (AETSKLIyDFIEDQG).
  Evidence (PMID 14707117; Mus musculus, lymphocyte; done): TCR-induced WASp tyrosine phosphorylation [this protein] also disrupted in T cells lacking Fyn, a kinase shown here to bind, colocalize with, and phosphorylate WASp. Although Fyn enhanced WASp-mediated Arp2/3 activation and [this protein] required for synapse formation, PTP-PEST combined with PSTPIP1 inhibited WASp-driven actin polymerization and synapse formation.
  Evidence (PMID 14707117; Homo sapiens): As shown in XREF_FIG F, Fyn immunoprecipitates from activated T cells induced the tyrosine phosphorylation of WASp, but neither WASpDeltaPro nor WASpY291F mutant proteins were phosphorylated in this assay.
6. HCK (Tyrosine-protein kinase HCK) up-regulates the activity of [this protein] by phosphorylation at Tyr291 (AETSKLIyDFIEDQG).
  Evidence (PMID 12235133; Chlorocebus aethiops, COS-7 cell; done): Hck induces tyrosine phosphorylation of WASp. Here we show that the Src family kinase Hck induces phosphorylation of WASp-Tyr(291) independently of Cdc42 and that this causes a shift in the mobility of WASp upon SDS-PAGE. A phospho-mimicking mutant, WASp-Y291E, exhibited an enhanced ability to stimulate actin polymerization in a cell-free system and when microinjected into primary macrophages induced extensive filopodium formation with greater efficiency than wild-type WASp or a Y291F mutant. We propose that phosphorylation of Tyr(291) directly regulates WASp function.
  Evidence (PMID 12235133; Chlorocebus aethiops): Src family kinase Hck induces phosphorylation of WASp-Tyr(291). Phosphorylation of tyrosine 291 enhances the ability of WASp to stimulate actin polymerization and filopodium formation.
7. LYN (Tyrosine-protein kinase Lyn) up-regulates the activity of [this protein] by phosphorylation at Tyr291 (AETSKLIyDFIEDQG).
  Evidence (PMID 17890224; Homo sapiens, macrophage; done): We demonstrated that WASP is phosphorylated on tyrosine 291 in macrophages, and the WASP phosphorylation is important for the phagocytic cup formation. In addition, we showed that WASP and WASP-interacting protein (WIP) form a complex at the phagocytic cup and that the WASP.WIP complex plays a critical role in the phagocytic cup formation.
8. PTPN12 (Tyrosine-protein phosphatase non-receptor type 12) down-regulates [this protein] by dephosphorylation.
  Evidence (PMID 14707117; Homo sapiens, T-lymphocyte): Furthermore, we demonstrate that pstpip serves as a scaffold protein between ptp-pest and wasp and allows ptp-pest to dephosphorylate wasp. This finding suggests a possible mechanism for ptp-pest to directly modulate actin remodeling through the pstpip-wasp interaction.
  Evidence (PMID 11711533; Homo sapiens): Furthermore, we demonstrate that pstpip serves as a scaffold protein between ptp-pest and wasp and allows ptp-pest to dephosphorylate wasp. This finding suggests a possible mechanism for ptp-pest to directly modulate actin remodeling through the pstpip-wasp interaction.
9. PTPN12 (Tyrosine-protein phosphatase non-receptor type 12) down-regulates the activity of [this protein] by dephosphorylation at Tyr291 (AETSKLIyDFIEDQG).
  Evidence (PMID 14707117; Mus musculus): Mutation of tyrosine residue Y291, identified here as the major site of TCR-induced WASp tyrosine phosphorylation, abrogated induction of WASp tyrosine phosphorylation and its effector activities WASp [this protein] tyrosine dephosphorylated by protein tyrosine phosphatase (PTP)-PEST
10. BTK (Tyrosine-protein kinase BTK) acts, with unknown effect, on [this protein] by phosphorylation at Tyr291 (AETSKLIyDFIEDQG).
  Evidence (PMID 10068673; Homo sapiens): These results indicate that btk phosphorylates wasp on its tyrosine 291

Regulated entity: WAS
Identifier: P42768
Protein name: Actin nucleation-promoting factor WAS